Mycotoxin biosynthesis in Aspergillus nidulans (strain FGSC A4 / ATCC 38163 / CBS 112.46 / NRRL 194 / M139) (Emericella nidulans)

Class: Mycotoxin biosynthesis

Member: Isochorismatase-like protein asqB, gene asqB, UniProt Q5AR45, EC 3.-.-.-
  [(1'E)-5'-(3',3'-dimethyloxiran-2'-yl)-3'-hydroxy-3'-methylpent-1'-en-1'-yl]-quinolinone B => yaequinolone C [RHEA:74495]
  Function: Isochorismatase-like protein; part of the gene cluster that mediates the biosynthesis of the aspoquinolone mycotoxins (PubMed:25251934). Within the pathway, asqB converts [(1'E)-5'-(3',3'-dimethyloxiran-2'-yl)-3'-hydroxy-3'-methylpent-1'-en-1'-yl]-quinolinone B into yaequinolone C (By similarity). The first step of the pathway is catalyzed by the nonribosomal peptide synthetase asqK that condenses anthranilic acid and O-methyl-L-tyrosine to produce 4'-methoxycyclopeptin. 4'-methoxycyclopeptin is then converted to 4'-methoxydehydrocyclopeptin by the ketoglutarate-dependent dioxygenase asqJ. AsqJ also converts its first product 4'-methoxydehydrocyclopeptin to 4'-methoxycyclopenin. The following conversion of 4'-methoxycyclopenin into 4'-methoxyviridicatin is catalyzed by the cyclopenase asqI. 4'-methoxyviridicatin is the precursor of quinolone natural products, and is further converted to quinolinone B. The prenyltransferase asqH1 then catalyzes the canonical Friedel-Crafts alkylation of quinolinone B with dimethylallyl cation to yield dimethylallyl quinolone, which is subjected to FAD-dependent dehydrogenation by the FAD-linked oxidoreductase asqF to yield conjugated aryl diene. The delta(3') double bond then serves as the site of the second alkylation with DMAPP catalyzed by the prenyltransferase asqH2 to yield a carbenium ion intermediate, which can be attacked by H(2)O to yield a styrenyl quinolone containing a C3'-hydroxyprenyl chain. The FAD-dependent monooxygenase asqG performs epoxidation of the terminal C7'-C8' olefin. Finally, after dehydratation of the epoxide at C3 by asqC, the quinolone epoxide rearrangement protein asqO catalyzes an enzymatic 3-exo-tet cyclization to yield the cyclopropyl-THF ring system in aspoquinolone (Probable).
  Evidence for the pathway: curator inference (PMID:25251934)
Member: Dehydratase asqC, gene asqC, UniProt Q5AR46, EC 4.2.1.-
  [(1'E)-5'-(3',3'-dimethyloxiran-2'-yl)-3'-hydroxy-3'-methylpent-1'-en-1'-yl]-quinolinone B => (1'E,3'E)-5-(3,3-dimethyloxiran-2-yl)-3-methylhexa-1,3-dienyl-quinolinone B + H2O [RHEA:74507] PMID:28114276
  Evidence for the pathway: experimental (PMID:28114276)
Member: O-methyltransferase asqD, gene asqD, UniProt Q5AR47, EC 2.1.1.-
  Function: O-methyltransferase; part of the gene cluster that mediates the biosynthesis of the aspoquinolone mycotoxins (PubMed:25251934). The role of asqD within the aspoquinolone pathway has still to be determined (Probable). The first step of the pathway is catalyzed by the nonribosomal peptide synthetase asqK that condenses anthranilic acid and O-methyl-L-tyrosine to produce 4'-methoxycyclopeptin. 4'-methoxycyclopeptin is then converted to 4'-methoxydehydrocyclopeptin by the ketoglutarate-dependent dioxygenase asqJ. AsqJ also converts its first product 4'-methoxydehydrocyclopeptin to 4'-methoxycyclopenin. The following conversion of 4'-methoxycyclopenin into 4'-methoxyviridicatin is catalyzed by the cyclopenase asqI. 4'-methoxyviridicatin is the precursor of quinolone natural products, and is further converted to quinolinone B. The prenyltransferase asqH1 then catalyzes the canonical Friedel-Crafts alkylation of quinolinone B with dimethylallyl cation to yield dimethylallyl quinolone, which is subjected to FAD-dependent dehydrogenation by the FAD-linked oxidoreductase asqF to yield conjugated aryl diene. The delta(3') double bond then serves as the site of the second alkylation with DMAPP catalyzed by the prenyltransferase asqH2 to yield a carbenium ion intermediate, which can be attacked by H(2)O to yield a styrenyl quinolone containing a C3'-hydroxyprenyl chain. The FAD-dependent monooxygenase asqG performs epoxidation of the terminal C7'-C8' olefin. Finally, after dehydratation of the epoxide at C3 by asqC, the quinolone epoxide rearrangement protein asqO catalyzes an enzymatic 3-exo-tet cyclization to yield the cyclopropyl-THF ring system in aspoquinolone (Probable).
  Evidence for the pathway: curator inference (PMID:25251934)
Member: Short chain dehydrogenase asqE, gene asqE, UniProt Q5AR48, EC 1.1.1.1
  a primary alcohol + NAD(+) = an aldehyde + NADH + H(+) [RHEA:10736]
  a secondary alcohol + NAD(+) = a ketone + NADH + H(+) [RHEA:10740]
  Function: Short chain dehydrogenase; part of the gene cluster that mediates the biosynthesis of the aspoquinolone mycotoxins (PubMed:25251934). The role of asqE within the aspoquinolone pathway has still to be determined (Probable). The first step of the pathway is catalyzed by the nonribosomal peptide synthetase asqK that condenses anthranilic acid and O-methyl-L-tyrosine to produce 4'-methoxycyclopeptin. 4'-methoxycyclopeptin is then converted to 4'-methoxydehydrocyclopeptin by the ketoglutarate-dependent dioxygenase asqJ. AsqJ also converts its first product 4'-methoxydehydrocyclopeptin to 4'-methoxycyclopenin. The following conversion of 4'-methoxycyclopenin into 4'-methoxyviridicatin is catalyzed by the cyclopenase asqI. 4'-methoxyviridicatin is the precursor of quinolone natural products, and is further converted to quinolinone B. The prenyltransferase asqH1 then catalyzes the canonical Friedel-Crafts alkylation of quinolinone B with dimethylallyl cation to yield dimethylallyl quinolone, which is subjected to FAD-dependent dehydrogenation by the FAD-linked oxidoreductase asqF to yield conjugated aryl diene. The delta(3') double bond then serves as the site of the second alkylation with DMAPP catalyzed by the prenyltransferase asqH2 to yield a carbenium ion intermediate, which can be attacked by H(2)O to yield a styrenyl quinolone containing a C3'-hydroxyprenyl chain. The FAD-dependent monooxygenase asqG performs epoxidation of the terminal C7'-C8' olefin. Finally, after dehydratation of the epoxide at C3 by asqC, the quinolone epoxide rearrangement protein asqO catalyzes an enzymatic 3-exo-tet cyclization to yield the cyclopropyl-THF ring system in aspoquinolone (Probable).
  Evidence for the pathway: curator inference (PMID:25251934)
Member: FAD-dependent monooxygenase asqG, gene asqG, UniProt Q5AR50, EC 1.-.-.-
  [(1'E)-3'-hydroxy-3',7'-dimethylocta-1',6'-dien-1'-yl]-quinolinone B + NADPH + O2 + H(+) => [(1'E)-5'-(3',3'-dimethyloxiran-2'-yl)-3'-hydroxy-3'-methylpent-1'-en-1'-yl]-quinolinone B + NADP(+) + H2O [RHEA:74011] PMID:28114276
  Cofactors: FAD
  Location: Membrane; Multi-pass membrane protein
  Evidence for the pathway: experimental (PMID:28114276)
Member: FAD-linked oxidoreductase asqF, gene asqH, UniProt Q5AR49, EC 1.1.99.-
  peniprequinolone + A => yaequinolone E + AH2 [RHEA:74003]
  Cofactors: FAD
  Evidence for the pathway: curator inference (PMID:25251934)
Member: Prenyltransferase asqH1, gene asqH1, UniProt C8VJQ1, EC 2.5.1.-
  quinolinone B + dimethylallyl diphosphate => peniprequinolone + diphosphate [RHEA:73999]
  Evidence for the pathway: curator inference (PMID:25251934)
Member: Prenyltransferase asqH2, gene asqH2, UniProt C8VJQ0, EC 2.5.1.-
  yaequinolone E + dimethylallyl diphosphate + H2O => [(1'E)-3'-hydroxy-3',7'-dimethylocta-1',6'-dien-1'-yl]-quinolinone B + diphosphate [RHEA:74007]
  Evidence for the pathway: curator inference (PMID:25251934)
Member: Cyclopenase asqI, gene asqI, UniProt C8VJQ3, EC 4.1.99.27
  (-)-cyclopenine => viridicatin + methyl isocyanate + H(+) [RHEA:73415] PMID:30026518
  (-)-4'-methoxycyclopenine => 4'-methoxyviridicatin + methyl isocyanate + H(+) [RHEA:74463] PMID:30026518
  Cofactors: Zn(2+)
  Evidence for the pathway: experimental (PMID:30026518)
Member: Iron/alpha-ketoglutarate-dependent dioxygenase asqJ, gene asqJ, UniProt Q5AR53, EC 1.14.11.81
  (-)-4'-methoxycyclopeptine + 2-oxoglutarate + O2 => (Z)-4'-methoxydehydrocyclopeptine + succinate + CO2 + H2O [RHEA:74471] PMID:25251934, PMID:26553478
  (Z)-4'-methoxydehydrocyclopeptine + 2-oxoglutarate + O2 => (-)-4'-methoxycyclopenine + succinate + CO2 [RHEA:74475] PMID:25251934, PMID:26553478
  (-)-cyclopeptine + 2-oxoglutarate + O2 => (Z)-dehydrocyclopeptine + succinate + CO2 + H2O [RHEA:74479] PMID:25251934
  (-)-cyclopenine + succinate + CO2 => (Z)-dehydrocyclopeptine + 2-oxoglutarate + O2 [RHEA:74483] PMID:25251934
  Cofactors: Fe cation
  Evidence for the pathway: experimental (PMID:25251934, PMID:26553478)
Member: Nonribosomal peptide synthetase asqK, gene asqK, UniProt Q5AR54, EC 6.3.2.-, 6.3.2.40
  O-methyl-L-tyrosine + anthranilate + S-adenosyl-L-methionine + 2 ATP => (-)-4'-methoxycyclopeptine + 2 AMP + S-adenosyl-L-homocysteine + 2 diphosphate + 2 H(+) [RHEA:74487] PMID:25251934
  anthranilate + L-phenylalanine + S-adenosyl-L-methionine + 2 ATP => cyclopeptine + 2 AMP + S-adenosyl-L-homocysteine + 2 diphosphate + 2 H(+) [RHEA:35091] PMID:25251934
  Function: Nonribosomal peptide synthetase; part of the gene cluster that mediates the biosynthesis of the aspoquinolone mycotoxins (PubMed:25251934). The first stage is catalyzed by the nonribosomal peptide synthetase asqK that condenses anthranilic acid and O-methyl-L-tyrosine to produce 4'-methoxycyclopeptin (PubMed:25251934). AsqK is also able to use anthranilic acid and L-phenylalanine as substrates to produce cyclopeptin, but at a tenfold lower rate (PubMed:25251934). Within the pathway, 4'-methoxycyclopeptin is then converted to 4'-methoxydehydrocyclopeptin by the ketoglutarate-dependent dioxygenase asqJ. AsqJ also converts its first product 4'-methoxydehydrocyclopeptin to 4'-methoxycyclopenin. The following conversion of 4'-methoxycyclopenin into 4'-methoxyviridicatin is catalyzed by the cyclopenase asqI. 4'-methoxyviridicatin is the precursor of quinolone natural products, and is further converted to quinolinone B. The prenyltransferase asqH1 then catalyzes the canonical Friedel-Crafts alkylation of quinolinone B with dimethylallyl cation to yield dimethylallyl quinolone, which is subjected to FAD-dependent dehydrogenation by the FAD-linked oxidoreductase asqF to yield conjugated aryl diene. The delta(3') double bond then serves as the site of the second alkylation with DMAPP catalyzed by the prenyltransferase asqH2 to yield a carbenium ion intermediate, which can be attacked by H(2)O to yield a styrenyl quinolone containing a C3'-hydroxyprenyl chain. The FAD-dependent monooxygenase asqG performs epoxidation of the terminal C7'-C8' olefin. Finally, after dehydratation of the epoxide at C3 by asqC, the quinolone epoxide rearrangement protein asqO catalyzes an enzymatic 3-exo-tet cyclization to yield the cyclopropyl-THF ring system in aspoquinolone (Probable).
  Evidence for the pathway: experimental (PMID:25251934)
Member: Cytochrome P450 monooxygenase asqL, gene asqL, UniProt Q5AR55, EC 1.-.-.-
  Cofactors: heme
  Function: Cytochrome P450 monooxygenase; part of the gene cluster that mediates the biosynthesis of the aspoquinolone mycotoxins (PubMed:25251934). The role of asqL within the aspoquinolone pathway has still to be determined (Probable). The first step of the pathway is catalyzed by the nonribosomal peptide synthetase asqK that condenses anthranilic acid and O-methyl-L-tyrosine to produce 4'-methoxycyclopeptin. 4'-methoxycyclopeptin is then converted to 4'-methoxydehydrocyclopeptin by the ketoglutarate-dependent dioxygenase asqJ. AsqJ also converts its first product 4'-methoxydehydrocyclopeptin to 4'-methoxycyclopenin. The following conversion of 4'-methoxycyclopenin into 4'-methoxyviridicatin is catalyzed by the cyclopenase asqI. 4'-methoxyviridicatin is the precursor of quinolone natural products, and is further converted to quinolinone B. The prenyltransferase asqH1 then catalyzes the canonical Friedel-Crafts alkylation of quinolinone B with dimethylallyl cation to yield dimethylallyl quinolone, which is subjected to FAD-dependent dehydrogenation by the FAD-linked oxidoreductase asqF to yield conjugated aryl diene. The delta(3') double bond then serves as the site of the second alkylation with DMAPP catalyzed by the prenyltransferase asqH2 to yield a carbenium ion intermediate, which can be attacked by H(2)O to yield a styrenyl quinolone containing a C3'-hydroxyprenyl chain. The FAD-dependent monooxygenase asqG performs epoxidation of the terminal C7'-C8' olefin. Finally, after dehydratation of the epoxide at C3 by asqC, the quinolone epoxide rearrangement protein asqO catalyzes an enzymatic 3-exo-tet cyclization to yield the cyclopropyl-THF ring system in aspoquinolone (Probable).
  Evidence for the pathway: curator inference (PMID:25251934)
Member: Monooxygenase asqM, gene asqM, UniProt Q5AR56, EC 1.-.-.-
  Cofactors: FAD
  Function: Monooxygenase; part of the gene cluster that mediates the biosynthesis of the aspoquinolone mycotoxins (PubMed:25251934). The role of asqM within the aspoquinolone pathway has still to be determined (Probable). The first step of the pathway is catalyzed by the nonribosomal peptide synthetase asqK that condenses anthranilic acid and O-methyl-L-tyrosine to produce 4'-methoxycyclopeptin. 4'-methoxycyclopeptin is then converted to 4'-methoxydehydrocyclopeptin by the ketoglutarate-dependent dioxygenase asqJ. AsqJ also converts its first product 4'-methoxydehydrocyclopeptin to 4'-methoxycyclopenin. The following conversion of 4'-methoxycyclopenin into 4'-methoxyviridicatin is catalyzed by the cyclopenase asqI. 4'-methoxyviridicatin is the precursor of quinolone natural products, and is further converted to quinolinone B. The prenyltransferase asqH1 then catalyzes the canonical Friedel-Crafts alkylation of quinolinone B with dimethylallyl cation to yield dimethylallyl quinolone, which is subjected to FAD-dependent dehydrogenation by the FAD-linked oxidoreductase asqF to yield conjugated aryl diene. The delta(3') double bond then serves as the site of the second alkylation with DMAPP catalyzed by the prenyltransferase asqH2 to yield a carbenium ion intermediate, which can be attacked by H(2)O to yield a styrenyl quinolone containing a C3'-hydroxyprenyl chain. The FAD-dependent monooxygenase asqG performs epoxidation of the terminal C7'-C8' olefin. Finally, after dehydratation of the epoxide at C3 by asqC, the quinolone epoxide rearrangement protein asqO catalyzes an enzymatic 3-exo-tet cyclization to yield the cyclopropyl-THF ring system in aspoquinolone (Probable).
  Evidence for the pathway: curator inference (PMID:25251934)
Member: O-methyltransferase asqN, gene asqN, UniProt Q5AR57, EC 2.1.1.-
  Function: O-methyltransferase; part of the gene cluster that mediates the biosynthesis of the aspoquinolone mycotoxins (PubMed:25251934). The role of asqN within the aspoquinolone pathway has still to be determined (Probable). The first step of the pathway is catalyzed by the nonribosomal peptide synthetase asqK that condenses anthranilic acid and O-methyl-L-tyrosine to produce 4'-methoxycyclopeptin. 4'-methoxycyclopeptin is then converted to 4'-methoxydehydrocyclopeptin by the ketoglutarate-dependent dioxygenase asqJ. AsqJ also converts its first product 4'-methoxydehydrocyclopeptin to 4'-methoxycyclopenin. The following conversion of 4'-methoxycyclopenin into 4'-methoxyviridicatin is catalyzed by the cyclopenase asqI. 4'-methoxyviridicatin is the precursor of quinolone natural products, and is further converted to quinolinone B. The prenyltransferase asqH1 then catalyzes the canonical Friedel-Crafts alkylation of quinolinone B with dimethylallyl cation to yield dimethylallyl quinolone, which is subjected to FAD-dependent dehydrogenation by the FAD-linked oxidoreductase asqF to yield conjugated aryl diene. The delta(3') double bond then serves as the site of the second alkylation with DMAPP catalyzed by the prenyltransferase asqH2 to yield a carbenium ion intermediate, which can be attacked by H(2)O to yield a styrenyl quinolone containing a C3'-hydroxyprenyl chain. The FAD-dependent monooxygenase asqG performs epoxidation of the terminal C7'-C8' olefin. Finally, after dehydratation of the epoxide at C3 by asqC, the quinolone epoxide rearrangement protein asqO catalyzes an enzymatic 3-exo-tet cyclization to yield the cyclopropyl-THF ring system in aspoquinolone (Probable).
  Evidence for the pathway: curator inference (PMID:25251934)
Member: Quinolone epoxide rearrangement protein asqO, gene asqO, UniProt P9WEP9, EC 4.2.-.-
  (1'E,3'E)-5-(3,3-dimethyloxiran-2-yl)-3-methylhexa-1,3-dienyl-quinolinone B => aspoquinolone A [RHEA:74511] PMID:28114276
  (1'E,3'E)-5-(3,3-dimethyloxiran-2-yl)-3-methylhexa-1,3-dienyl-quinolinone B => aspoquinolone B [RHEA:74515] PMID:28114276
  Evidence for the pathway: experimental (PMID:30026518)
